# CFD
Organism: Homo sapiens
Protein name: Complement factor D

Receptors in cell-cell communication lists:
- CFB (Complement factor B): listed by NicheNet v2